Drug: Hydrochlorothiazide and lisinopril
KEGG drug D10268
Also called: Prinzide (TN); Zestoretic (TN)

Properties
Component: Hydrochlorothiazide, (Lisinopril hydrate | Lisinopril)

Efficacy
Antihypertensive

Diseases
Hypertension

Interactions
DDI search

Class
Cardiovascular agent
DG01925  Renin-angiotensin system inhibitor
DG03231  Antihypertensive

Products
LISINOPRIL AND HYDROCHLOROTHIAZIDE (A-S Medication Solutions), LISINOPRIL AND HYDROCHLOROTHIAZIDE (A-S Medication Solutions), LISINOPRIL AND HYDROCHLOROTHIAZIDE (A-S Medication Solutions), LISINOPRIL AND HYDROCHLOROTHIAZIDE (A-S Medication Solutions), LISINOPRIL AND HYDROCHLOROTHIAZIDE (A-S Medication Solutions), LISINOPRIL AND HYDROCHLOROTHIAZIDE (A-S Medication Solutions), LISINOPRIL AND HYDROCHLOROTHIAZIDE (A-S Medication Solutions), LISINOPRIL AND HYDROCHLOROTHIAZIDE (A-S Medication Solutions), LISINOPRIL AND HYDROCHLOROTHIAZIDE (Actavis Pharma), LISINOPRIL AND HYDROCHLOROTHIAZIDE (Advanced Rx Pharmacy of Tennessee), LISINOPRIL AND HYDROCHLOROTHIAZIDE (Aphena Pharma Solutions - Tennessee), LISINOPRIL AND HYDROCHLOROTHIAZIDE (Aphena Pharma Solutions - Tennessee), LISINOPRIL AND HYDROCHLOROTHIAZIDE (Aphena Pharma Solutions - Tennessee), LISINOPRIL AND HYDROCHLOROTHIAZIDE (Aphena Pharma Solutions - Tennessee), LISINOPRIL AND HYDROCHLOROTHIAZIDE (Aurobindo Pharma Limited), LISINOPRIL AND HYDROCHLOROTHIAZIDE (Bryant Ranch Prepack), LISINOPRIL AND HYDROCHLOROTHIAZIDE (Bryant Ranch Prepack), LISINOPRIL AND HYDROCHLOROTHIAZIDE (Bryant Ranch Prepack), LISINOPRIL AND HYDROCHLOROTHIAZIDE (Bryant Ranch Prepack), LISINOPRIL AND HYDROCHLOROTHIAZIDE (Bryant Ranch Prepack), LISINOPRIL AND HYDROCHLOROTHIAZIDE (Bryant Ranch Prepack), LISINOPRIL AND HYDROCHLOROTHIAZIDE (Bryant Ranch Prepack), LISINOPRIL AND HYDROCHLOROTHIAZIDE (Bryant Ranch Prepack), LISINOPRIL AND HYDROCHLOROTHIAZIDE (Bryant Ranch Prepack), LISINOPRIL AND HYDROCHLOROTHIAZIDE (Cipla USA), LISINOPRIL AND HYDROCHLOROTHIAZIDE (Exelan Pharmaceuticals), LISINOPRIL AND HYDROCHLOROTHIAZIDE (GSMS), LISINOPRIL AND HYDROCHLOROTHIAZIDE (Legacy Pharmaceutical Packaging), LISINOPRIL AND HYDROCHLOROTHIAZIDE (Lupin Pharmaceuticals), LISINOPRIL AND HYDROCHLOROTHIAZIDE (Northwind Pharmaceuticals), LISINOPRIL AND HYDROCHLOROTHIAZIDE (Northwind Pharmaceuticals), LISINOPRIL AND HYDROCHLOROTHIAZIDE (Northwind Pharmaceuticals), LISINOPRIL AND HYDROCHLOROTHIAZIDE (Northwind Pharmaceuticals), LISINOPRIL AND HYDROCHLOROTHIAZIDE (NuCare Pharmaceuticals), LISINOPRIL AND HYDROCHLOROTHIAZIDE (NuCare Pharmaceuticals), LISINOPRIL AND HYDROCHLOROTHIAZIDE (NuCare Pharmaceuticals), LISINOPRIL AND HYDROCHLOROTHIAZIDE (NuCare Pharmaceuticals), LISINOPRIL AND HYDROCHLOROTHIAZIDE (NuCare Pharmaceuticals), LISINOPRIL AND HYDROCHLOROTHIAZIDE (NuCare Pharmaceuticals), LISINOPRIL AND HYDROCHLOROTHIAZIDE (NuCare Pharmaceuticals), LISINOPRIL AND HYDROCHLOROTHIAZIDE (NuCare Pharmaceuticals), LISINOPRIL AND HYDROCHLOROTHIAZIDE (NuCarePharmaceuticals), LISINOPRIL AND HYDROCHLOROTHIAZIDE (PD-Rx Pharmaceuticals), LISINOPRIL AND HYDROCHLOROTHIAZIDE (PD-Rx Pharmaceuticals), LISINOPRIL AND HYDROCHLOROTHIAZIDE (PD-Rx Pharmaceuticals), LISINOPRIL AND HYDROCHLOROTHIAZIDE (Preferred Pharmaceuticals), LISINOPRIL AND HYDROCHLOROTHIAZIDE (Preferred Pharmaceuticals), LISINOPRIL AND HYDROCHLOROTHIAZIDE (Preferred Pharmaceuticals), LISINOPRIL AND HYDROCHLOROTHIAZIDE (Preferred Pharmaceuticals), LISINOPRIL AND HYDROCHLOROTHIAZIDE (Proficient Rx LP), LISINOPRIL AND HYDROCHLOROTHIAZIDE (Proficient Rx LP), LISINOPRIL AND HYDROCHLOROTHIAZIDE (Proficient Rx LP), LISINOPRIL AND HYDROCHLOROTHIAZIDE (Proficient Rx LP), LISINOPRIL AND HYDROCHLOROTHIAZIDE (QPharma), LISINOPRIL AND HYDROCHLOROTHIAZIDE (QPharma), LISINOPRIL AND HYDROCHLOROTHIAZIDE (Quality Care Products), LISINOPRIL AND HYDROCHLOROTHIAZIDE (Quality Care Products), LISINOPRIL AND HYDROCHLOROTHIAZIDE (REMEDYREPACK), LISINOPRIL AND HYDROCHLOROTHIAZIDE (REMEDYREPACK), LISINOPRIL AND HYDROCHLOROTHIAZIDE (REMEDYREPACK), LISINOPRIL AND HYDROCHLOROTHIAZIDE (REMEDYREPACK), LISINOPRIL AND HYDROCHLOROTHIAZIDE (RedPharm Drug), LISINOPRIL AND HYDROCHLOROTHIAZIDE (ST. MARY'S MEDICAL PARK PHARMACY), LISINOPRIL AND HYDROCHLOROTHIAZIDE (Solco Healthcare LLC), LISINOPRIL AND HYDROCHLOROTHIAZIDE (St Mary's Medical Park Pharmacy), LISINOPRIL AND HYDROCHLOROTHIAZIDE (St. Mary's Medical Park Pharmacy), LISINOPRIL AND HYDROCHLOROTHIAZIDE (St. Mary's Medical Park Pharmacy), LISINOPRIL AND HYDROCHLOROTHIAZIDE (St. Mary's Medical Park Pharmacy)

Classification
Anatomical Therapeutic Chemical (ATC) classification > C CARDIOVASCULAR SYSTEM > C09 AGENTS ACTING ON THE RENIN-ANGIOTENSIN SYSTEM > C09B ACE INHIBITORS, COMBINATIONS > C09BA ACE inhibitors and diuretics > C09BA03 Lisinopril and diuretics
USP drug classification > Cardiovascular Agents > Cardiovascular Agents, Combinations > Hydrochlorothiazide/ Lisinopril
Drug groups > Cardiovascular agent > DG01925  Renin-angiotensin system inhibitor
Drug groups > Cardiovascular agent > DG03231  Antihypertensive
Drug classes > Cardiovascular agent > DG03231  Antihypertensive

Comment
ATC code: C09BA03
Product: D10268<US>

Cross-references
PubChem: 163312299
